GPSM2 (Homo sapiens): relations recorded in Comparative Toxicogenomics Database
Pathway Commons computed the links between genes from records about chemicals. Many just mean that two genes share a chemical or a treatment in the cited papers.

GPSM2 has its expression controlled by ESR1 [PMID 18310284]; ESR2 [PMID 18310284].
GPSM2 has its state changed by AQP7 [PMID 11972053, 32406909]; AQP9 [PMID 11972053, 19341753, 32406909]; AS3MT [PMID 28537708, 32406909]; CTSL [PMID 23968587, 32406909]; GSTO1 [PMID 16930657, 32406909]; PNP [PMID 12928150, 19248796, 32406909]; SLCO1B1 [PMID 16479312, 32406909].
GPSM2 is affected by (-)-epigallocatechin 3-gallate [PMID 22079256]; 17beta-estradiol [PMID 19167446, 19484750]; Copper [PMID 20971185]; Enterolactone [PMID 19167446]; Resveratrol [PMID 19167446]; T-2 toxin [PMID 34581912]; acrylamide [PMID 32763439]; aflatoxin B1 [PMID 20106945]; aristolochic acid A [PMID 33212167]; arsenite(3-) [PMID 32406909]; benzo[a]pyrene [PMID 27901495]; benzo[a]pyrene diol epoxide I [PMID 19150397, 20382639]; bis(2-chloroethyl) sulfide [PMID 25102026]; bisphenol A [PMID 25181051, 29275510, 33221593, 34947998]; butyric acid [PMID 34581912]; calcitriol [PMID 21592394]; cisplatin [PMID 27392435]; copper(II) oxide [PMID 22077320]; copper(II) sulfate [PMID 19549813]; coumestrol [PMID 18310284, 19167446]; cyclosporin A [PMID 20106945, 25562108]; dicrotophos [PMID 28302478]; hydrogen peroxide [PMID 34581912]; methotrexate [PMID 24657277]; methoxyacetic acid [PMID 15103026].
GPSM2 is affected by nickel atom [PMID 24768652]; palbociclib [PMID 22869556]; paracetamol [PMID 22230336]; potassium chromate [PMID 22079256]; promegestone [PMID 15103026]; quercetin [PMID 21632981]; sunitinib [PMID 31533062]; tamoxifen [PMID 15590111]; temozolomide [PMID 31758290]; tert-butyl hydroperoxide [PMID 15336504]; testosterone [PMID 21592394]; testosterone enanthate [PMID 17440010]; thapsigargin [PMID 22378314]; trichostatin A [PMID 24935251, 28542535]; tunicamycin [PMID 22378314]; urethane [PMID 28818685]; valproic acid [PMID 23179753, 24935251, 25979313, 27188386, 29154799]; vorinostat [PMID 27188386].
GPSM2 is in a complex with G3BP1.